Simplified model of the biosynthesis of lipids from xylose
Lipid Metabolism Optimisation in Ashbya gossypii to Produce Microbial Oils From Xylose‐Rich Feedstocks. Javier‐Fernando Montero‐Bullón, et al. Microb Biotechnol. 2025 Aug;18(8). PMC12328998, F1

Simplified model of the biosynthesis of lipids from xylose. Enzymes are depicted in green. Heterologous enzymes are highlighted by green shading. Dashed lines indicate multistep pathways. ACC, acetyl‐CoA carboxylase; ACL, ATP:Citrate lyase; DGA1, diacylglycerol acyltransferase; FAS, Fatty acid synthase; ME, NADP+‐dependent malic enzyme; POX1, Fatty‐acyl coenzyme A oxidase; PTA, phosphotransacetylase; XDH, xylitol dehydrogenase; XKS, xylulose kinase; XPK, phosphoketolase; XR, xylose reductase. The green arrow indicates MGA2 positive regulation of ∆9 desaturase

Candidate Homo sapiens genes, from OCR of the figure and alias matching: DECR1, XDH, SORD, F11, PTCRA, ACLY, ACACA, BMS1, ACACB, FAS, FASN, TMED7, LINC01194
